2,4,5-trichlorophenoxyacetate degradation (MetaCyc pathway; reactions matched in BKMS-react)

1. 3-oxoadipate + NADP+ = 2-maleylacetate + NADPH + H+
   enzyme: maleylacetate reductase (EC 1.3.1.32)
   note: NAD+ (see R02988); natural substrates
   ids: KEGG R02989; MetaCyc MALEYLACETATE-REDUCTASE-RXN; BRENDA BR36814
2. 3-oxoadipate + NAD+ = 2-maleylacetate + NADH + H+
   enzyme: maleylacetate reductase (EC 1.3.1.32)
   note: NADP+ (see R02989); natural substrates
   ids: KEGG R02988; MetaCyc MALEYLACETATE-REDUCTASE-RXN_WOP; BRENDA BR36814_WOP
3. 2,4,5-Trichlorophenoxyacetic acid + Oxygen + NADH + H+ <=> 2,4,5-Trichlorophenol + Glyoxylate + NAD+ + H2O
   enzyme: no enzyme assigned;  (EC 1.14.13)
   note: 2,4,5-trichlorophenoxyacetic acid oxygenase; natural substrates
   ids: KEGG R05418; MetaCyc RXN-10133
4. 2,4,5-Trichlorophenol + FADH2 + Oxygen <=> 2,5-Dichloro-p-benzoquinone + FAD + H2O + Cl-
   enzyme:  (EC 1.14.14)
   note: chlorophenol 4-monooxygenase; natural substrates
   ids: KEGG R05447; MetaCyc RXN-10134
5. 2,5-Dichlorohydroquinone + FADH2 + Oxygen <=> 5-Chloro-2-hydroxy-p-benzoquinone + FAD + H2O + Cl-
   enzyme:  (EC 1.14.14)
   note: chlorophenol 4-monooxygenase; natural substrates
   ids: KEGG R05446; MetaCyc RXN-10135
6. 5-Chloro-1,2,4-trihydroxybenzene <=> 2-Hydroxy-1,4-benzoquinone + Hydrochloric acid
   enzyme:  (EC 4.5.1)
   note: natural substrates
   ids: KEGG R05388; MetaCyc RXN-10136
7. H+ + 2,5-dichloro-p-quinol + FAD = 2,5-dichloro-p-quinone + FADH2
   enzyme:  (EC 1.3.8)
   note: natural substrates
   ids: MetaCyc RXN-12312
8. 5-chlorohydroxyquinol + FAD = 5-chlorohydroxyquinone + FADH2
   enzyme:  (EC 1.3.8)
   note: natural substrates
   ids: MetaCyc RXN-12313
9. 2-hydroxy-1,4-benzoquinone + NADH + H+ = hydroxyquinol + NAD+
   enzyme: 2-hydroxy-1,4-benzoquinone reductase (EC 1.6.5.7); dihydrolipoyl dehydrogenase (EC 1.8.1.4) [Homo sapiens DLD; Mus musculus Dld; Saccharomyces cerevisiae S288C LPD1; Escherichia coli K-12 lpdA; Arabidopsis thaliana LPD1, LPD2; Bacillus subtilis subsp. subtilis str. 168 pdhD, bfmBC, acoL]
   note: hydroxybenzoquinone reductase; natural substrates
   ids: KEGG R05399; MetaCyc 1.6.5.7-RXN; BRENDA BR29457
10. hydroxyquinol + O2 = maleylacetate
   enzyme: catechol 1,2-dioxygenase (EC 1.13.11.1); hydroxyquinol 1,2-dioxygenase (EC 1.13.11.37); hydroquinone 1,2-dioxygenase (EC 1.13.11.66)
   note: multi-step reaction (see R04061+R03892); natural substrates, multi-step reaction
   ids: KEGG R03891; MetaCyc RXN-10137; SABIO-RK 3637; BRENDA BR40473
Gene names in square brackets are Swiss-Prot proteins with that EC number.